Target: BCAS2
Organism: Homo sapiens
Identifier: O75934
Protein name: Pre-mRNA-splicing factor SPF27

Regulation collected from pathway and interaction resources:
1. BLK (Tyrosine-protein kinase Blk) acts on BCAS2 [HPRD, PhosphoPoint; PMID 12406557]
2. ESRRB (Steroid hormone receptor ERR2) induces transcription of BCAS2 [TRRUST, DoRothEA confidence D; PMID 24667650]
3. FOXP3 (Forkhead box protein P3) regulates transcription of BCAS2 [HTRIdb; PMID 20554955]
4. Binding partners, no direction known: AIMP2 [HuRI, IntAct; PMID 25416956, 31515488, 32296183]; CDC5L [HINT, IntAct, Lit-BM-17; PMID 20176811, 20467437, 28076346, 28502770, 29301961, 29360106, 30705154, 30728453, 33007253, 33961781, 35705093, 36867703, 37165190, 22365833, 30021884, 11101529, 21536736]; ESR1 [HPRD, Lit-BM-17; PMID 15694360]; KRT31 [HINT, HuRI, IntAct; PMID 33961781, 34133714, 32296183]; KRT40 [HINT, IntAct; PMID 33961781, 25416956]; PLRG1 [HINT, IntAct, SPIKE; PMID 17353931, 20176811, 33961781, 36867703, 17145710]; PRPF19 [HINT, IntAct, Lit-BM-17; PMID 20176811, 28076346, 28502770, 29301961, 29360106, 29361316, 30705154, 30728453, 33007253, 33961781, 35271311, 35705093, 36867703, 37165190, 22365833, 21536736]; PRPF8 [HINT, IntAct, Lit-BM-17; PMID 33961781, 22365833]; SNRPC [HINT, HuRI, IntAct; PMID 35271311, 32296183]

Intercellular roles and location: intracellular